One subsystem of OptFlux repository model iCY1106, a genome-scale metabolic model of an organism that the file does not name: 1 reaction and 2 genes.

- adenosine 5'-triphosphate + D-alanine + Poly(ribitol phosphate) → H+ + adenosine 5'-monophosphate + diphosphate + O-D-Alanyl-poly(ribitol phosphate) in the cytoplasm. D-alanine---poly(phosphoribitol) ligase (EC 6.1.1.13), encoded by MA-112-229 and MA-326-91.

Subsystem: Metabolism of other amino acids:D-Alanine metabolism